Pathway: pyridoxine 5'-phosphate biosynthesis
Organism: Shewanella loihica (strain ATCC BAA-1088 / PV-4)

Class: Cofactor biosynthesis

Sub-pathway: pyridoxine 5'-phosphate from D-erythrose 4-phosphate
Step 1 of 5: D-erythrose-4-phosphate dehydrogenase, gene epd (Shew_0753), UniProt A3QAX7, EC 1.2.1.72
  D-erythrose 4-phosphate + NAD(+) + H2O = 4-phospho-D-erythronate + NADH + 2 H(+) [RHEA:12056]
  Location: Cytoplasm
  Evidence for the pathway: by sequence model
Step 2 of 5: Erythronate-4-phosphate dehydrogenase, gene pdxB (Shew_2309), UniProt A3QFC7, EC 1.1.1.290
  4-phospho-D-erythronate + NAD(+) = (R)-3-hydroxy-2-oxo-4-phosphooxybutanoate + NADH + H(+) [RHEA:18829]
  Location: Cytoplasm
  Function: Catalyzes the oxidation of erythronate-4-phosphate to 3-hydroxy-2-oxo-4-phosphonooxybutanoate.
  Evidence for the pathway: by sequence model
